CALCOCO2 (calcium binding and coiled-coil domain 2)
Signalling relations curated in SPIKE. Organism: Homo sapiens.

- Interacts with: LNX1 (Y2H) [PMID 16189514, 17145710]; CCDC33 (Y2H) [PMID 16189514, 17145710]; ZNF638 (Y2H) [PMID 16189514, 17145710]; POLI (Y2H) [PMID 16189514, 17145710]; ELOA2 (Y2H) [PMID 16189514, 17145710]; KAT7 (Y2H) [PMID 16189514, 17145710]; LSM4 (Y2H) [PMID 16189514, 17145710]; ZC2HC1C (Y2H) [PMID 16189514, 17145710]; FASTK (Y2H) [PMID 17145710]; VPS72 (Y2H) [PMID 16189514, 17145710]; ZNF408 (Y2H) [PMID 16189514, 17145710]; TRAF2 (Y2H) [PMID 16189514, 17145710]; RHPN1 (Y2H) [PMID 16189514, 17145710]; ZNF426 (Y2H) [PMID 16189514, 17145710]; ZNF451 (Y2H) [PMID 16189514, 17145710]; FXR2 (Y2H) [PMID 16189514]; DAZAP2 (Y2H) [PMID 16189514, 17145710]; APEX2 (Y2H) [PMID 16189514, 17145710]; PEF1 (Y2H) [PMID 17145710]; FAM107A (Y2H) [PMID 16189514, 17145710]; CALCOCO2 (Y2H) [PMID 16189514]; CALCOCO2 (Y2H) [PMID 16189514]; CPNE7 (Y2H) [PMID 16189514, 17145710]; SHC1 (Y2H) [PMID 16189514, 17145710]; ABLIM1 (Y2H) [PMID 16189514, 17145710]
- Interacts with: SMARCD1 (Y2H) [PMID 16189514, 17145710]; SRI (Y2H) [PMID 16189514, 17145710]; PCGF1 (Y2H) [PMID 16189514, 17145710]; LGALS8 (Y2H) [PMID 16189514, 17145710]; FBXL18 (Y2H) [PMID 16189514, 17145710]; KANSL1 (Y2H) [PMID 16189514]; GABARAPL1 (Y2H) [PMID 16189514, 17145710]; PTBP2 (Y2H) [PMID 16189514]; ZNF101 (Y2H) [PMID 16189514]; RNF11 (Y2H) [PMID 15231748]; PIAS4 (Y2H) [PMID 16189514, 17145710]; MCM10 (Y2H) [PMID 16189514]; DBNDD2 (Y2H) [PMID 16189514, 17145710]; RABL6 (Y2H) [PMID 16189514]; TP53RK (Y2H) [PMID 16189514, 17145710]; PSMA1 (Y2H) [PMID 16189514, 17145710]; PTBP1 (Y2H) [PMID 16189514, 17145710]; CCDC185 (Y2H) [PMID 16189514]; GABARAPL2 (Y2H) [PMID 16189514, 17145710]; CCDC183 (Y2H) [PMID 16189514]; FBF1 (Y2H) [PMID 16189514]; ZNF205 (Y2H) [PMID 16189514]; TCL1A (Y2H) [PMID 16189514, 17145710]